Curated chemical-gene interactions, Comparative Toxicogenomics Database
Organism: Alligator mississippiensis

The compound results in increased expression of mRNA:
- THRA, THRB (PMID 23112079)

Compound: Triiodothyronine (MeSH D014284)
